# Corticosteroid 11-beta-dehydrogenase isozyme 2 (gene HSD11B2, UniProt O77667, BMDBP00630)

Organism: Bos taurus
Type: enzyme
EC: 1.1.1.-
General function: Lipid transport and metabolism
Specific function: Catalyzes the conversion of cortisol to the inactive metabolite cortisone. Modulates intracellular glucocorticoid levels, thus protecting the nonselective mineralocorticoid receptor from occupation by glucocorticoids. Affinity towards corticosterone is higher than cortisol or dexamethasone.

## Reactions
Corticosterone + NADP => 11-Dehydrocorticosterone + NADPH

## Associated metabolites
NAD; NADH; Glycyrrhetinic acid

## Pathways
Steroidogenesis (SMP0087238)